phomasetin, wakodecalines A, wakodecalines B biosynthetic gene cluster from Pyrenochaetopsis sp. (MIBiG BGC0001738)

Organism: Pyrenochaetopsis sp. (NCBI taxon 1756125)
Biosynthetic class: NRPS, Type I; PKS
Locus: LC361337.1, positions 2234-26559
Annotation: completeness unknown, quality questionable.

Compounds
- phomasetin: C25H35NO4, 413.2566 Da; class Polycyclic polyketide; SMILES [H][C@]12C[C@@H](C)CC[C@]1([H])[C@](C)([C@@H](\C=C\C=C\C)C(C)=C2)C(\O)=C1\C(=O)[C@@H](CO)N(C)C1=O; bioactivity: cytotoxic at 1.4 µg/mL, antibacterial at 0.057 µg/mL, antiviral, antifungal, antiprotozoal at 0.74 µg/mL, inhibitor at 7.0 micromolar; structure evidence: NMR [doi:10.1038/ja.2017.103]; database ids npatlas:NPA03199
- wakodecalines A: c24h35no6, 433.5400 Da; class Polycyclic polyketide; SMILES C[C@H]1CC[C@@]2([H])[C@](C=C[C@H]([C@@H](/C=C/[C@@H](O)C)[C@@H]3C(N([C@@H](C(O)=O)CO)C)=O)[C@]2(C)C3=O)([H])C1; structure evidence: NMR [doi:10.1038/ja.2017.103]
- wakodecalines B: c24h33no6, 431.5300 Da; class Polycyclic polyketide; SMILES C[C@H]1CC[C@@]2([H])[C@](C=C[C@H]([C@@H](/C=C/C(C)=O)[C@@H]3C(N([C@@H](C(O)=O)CO)C)=O)[C@]2(C)C3=O)([H])C1; structure evidence: Mass spectrometry [doi:10.1038/ja.2017.103]

Genes, in cluster order
- phm1 (BBC43184.1): PKS-NRPS hybrid. predicted role: biosynthetic; domain order PKS_KS(Iterative-KS) - PKS_AT - PKS_DH - cMT - PKS_KR - PKS_PP - Condensation_LCL - AMP-binding - PP-binding - TD
- phm2 (BBC43185.1): C6 transcription factor
- phm3 (BBC43186.1): MFS transporter. predicted role: transport
- phm4 (BBC43187.1): trans-enoyl reductase. predicted role: biosynthetic, additional; domain order PKS_ER
- phm5 (BBC43188.1): methyltransferase. predicted role: biosynthetic, additional
- phm6 (BBC43189.1): C6 transcription factor
- phm7 (BBC43190.1): Diels-Alderase

References: PMID 29972614, doi:10.1038/ja.2017.103